Organism: Homo sapiens

Regulation collected from pathway and interaction resources:
TNK2 (Activated CDC42 kinase 1) activates [this gene product] [ACSN, CancerCellMap, Cui2007, HPRD, PhosphoPoint, SPIKE, Wang; PMID 10652228, 11394904]
Binding partners, no direction known: NME1 [IntAct, SPIKE; PMID 18470881]

Intercellular roles and location: intracellular
NetPath pathways: Epidermal growth factor receptor (EGFR)

Target: MCF2
Identifier: P10911
Protein name: Proto-oncogene DBL